# Lymphocryptovirus G-protein coupled receptor BILF1
KEGG ortholog K22975
Symbol: BILF1

## Pathways
- Epstein-Barr virus infection (map05169)

## Networks
- Epstein-Barr virus (EBV) (nt06165)
- EBV BILF1 to antigen processing and presentation by MHC class I molecules (N00480)

## Functional classification
- KEGG Orthology (KO) > Brite Hierarchies > Viral protein families > Viral proteins
- Viral proteins > dsDNA viruses > Epstein-Barr virus (Human herpesvirus 4)

## References
- Lyngaa R et al. Cell transformation mediated by the Epstein-Barr virus G protein-coupled receptor BILF1 is dependent on constitutive signaling. Oncogene 29:4388-98 (2010) doi:10.1038/onc.2010.173
